Pathway figure: Molecular pathways regarding neuronal survival on which QC seems to assess their effects within the brain
Paper: Potential Therapeutic Targets of Quercetin and Its Derivatives: Its Role in the Therapy of Cognitive Impairment. Md. Jakaria, et al. J Clin Med. 2019 Nov;8(11):1789. PMC6912580, F3
Candidate Homo sapiens genes, from OCR of the figure and alias matching: BDNF, NGF, PDK1, MTOR

Caption: Molecular pathways regarding neuronal survival on which QC seems to assess their effects within the brain. QC-mediated action on neurotrophic factors BDNF and NGF. QC activates BDNF-TrkB and its associated signaling pathway, which ultimately, results in phosphorylation of CREB, and the CREB-mediated neuronal survival effect []. BDNF: Brain-derived neurotrophic factor; TRKB: Tropomyosin receptor kinase B; NGF: Nerve growth factor; PLCγ: Phospholipase C gamma; PI3K: Phosphatidylinositol 3-kinase; PKC: Protein kinase C; ERK: Extracellular signal-regulated kinase 1/2; PDK1: 3-phosphoinositide-dependent protein kinase 1; mTOR: Mammalian target of rapamycin; Akt: Protein Kinase B; Bcl-2: B-cell lymphoma 2; CREB: Cyclic AMP response element binding protein.
